MED10 (mediator complex subunit 10)
Signalling relations curated in SPIKE. Organism: Homo sapiens.

- Interacts with: PTBP1 (Y2H) [PMID 17145710]; CDK8 (Y2H) [PMID 17145710]; MED24 (Y2H) [PMID 17145710]; MED16 (Y2H) [PMID 17145710]; MED13 (Y2H) [PMID 17145710]; MED31 (Y2H) [PMID 17145710]; MED8 (Y2H) [PMID 17145710]; MED4 (Y2H) [PMID 17145710]; CCR5 (Y2H) [PMID 17145710]; HDAC6 (Y2H) [PMID 17145710]; MED13L (Y2H) [PMID 17145710]; POLR2L (Y2H) [PMID 17145710]; POLR2J (Y2H) [PMID 17145710]; POLR2K (Y2H) [PMID 17145710]; POLR2I (Y2H) [PMID 17145710]; POLR2B (Y2H) [PMID 17145710]; POLR2A (Y2H) [PMID 17145710]; POLR2D (Y2H) [PMID 17145710]; POLR2C (Y2H) [PMID 17145710]; POLR2F (Y2H) [PMID 17145710]; POLR2E (Y2H) [PMID 17145710]; POLR2H (Y2H) [PMID 17145710]; POLR2G (Y2H) [PMID 17145710]; DDX3X (Y2H) [PMID 17145710]; CCNC (Y2H) [PMID 17145710]
- Interacts with: MED11 (Y2H) [PMID 17145710]; MED6 (Y2H) [PMID 17145710]; KDM4B (Y2H) [PMID 16169070, 17145710]; MED9 (Y2H) [PMID 17145710]; MED18 (Y2H) [PMID 17145710]; MED15 (Y2H) [PMID 17145710]; MED21 (Y2H) [PMID 17145710]; MED7 (Y2H) [PMID 17145710]; MED26 (Y2H) [PMID 17145710]; MED27 (Y2H) [PMID 17145710]; MED23 (Y2H) [PMID 17145710]; MED17 (Y2H) [PMID 17145710]; MED14 (Y2H) [PMID 17145710]; RECQL5 (Y2H) [PMID 17145710]; MED22 (Y2H) [PMID 17145710]; CDK19 (Y2H) [PMID 17145710]; PEBP1 (Y2H) [PMID 16169070, 17145710]; MED12 (Y2H) [PMID 17145710]; MED29 (Y2H) [PMID 17145710]; RBM39 (Y2H) [PMID 17145710]; MOB4 (Y2H) [PMID 16169070, 17145710]; MED25 (Y2H) [PMID 17145710]; TMLHE (Y2H) [PMID 17145710]; HNF4A [PMID 12101254]; MED30 (Y2H) [PMID 17145710]
- Interacts with: MED20 (Y2H) [PMID 17145710]; ELL2 (Y2H) [PMID 17145710]; ESR2 [PMID 11867769]; ALK (Y2H) [PMID 17145710]; EIF4A1 (Y2H) [PMID 17145710]; CCAR1 (Y2H) [PMID 17145710]; MED19 (Y2H) [PMID 17145710]; MED1 (Y2H) [PMID 17145710]; TARDBP (Y2H) [PMID 17145710]; AFF4 (Y2H) [PMID 17145710]